NDUFA1 (NADH dehydrogenase (ubiquinone) 1 alpha subcomplex, 1, 7.5kDa)
Signalling relations curated in SPIKE. Organism: Homo sapiens.

Member of: HP subcomplex (complex)
Interacts with: GOLGB1 (IP) [PMID 16169070]; TRIM63 (Y2H) [PMID 18157088]; SMURF2 (Y2H) [PMID 18157088]